# Cytochrome c oxidase (liver), mitochondrial
Organism: Mus musculus
Source: CORUM 5.0

Subunits:
- Cox4i1
- Cox5a
- Cox5b
- Cox6a1
- Cox6b1
- Cox6c
- Cox7a2
- Cox7b
- Cox7c
- Cox8a
- Mtco2
- mt-Co1
- mt-Co3